Compound: FR 900098
KEGG compound C17942
Also called: (3-(Acetylhydroxyamino)propyl)phosphonic acid

Properties
  Formula: C5H12NO5P
  Exact mass: 197.0453
  Mol weight: 197.13

Reactions
  2-Oxo-4-phosphonobutanoate <=> FR 900098 (R08882)

Pathways
  Phosphonate and phosphinate metabolism (map00440)

Cross-references
  CAS: 66508-32-5
  PubChem: 96024163
  KNApSAcK: C00018262
  PDB-CCD: F98[PDBj]
  NIKKAJI: J431.385B
